Pyridoxine-5'-phosphate oxidase (LP04163p, sgll, UniProt Q8MS89)

Organism: not recorded
EC: 1.4.3.5

Reactions catalysed:
Pyridoxamine + Water + Oxygen => Pyridoxal + Ammonia + Hydrogen peroxide
Pyridoxine + Oxygen <= Pyridoxal + Hydrogen peroxide
Pyridoxamine 5'-phosphate + Water + Oxygen => Pyridoxal 5'-phosphate + Ammonia + Hydrogen peroxide
Pyridoxine 5'-phosphate + Oxygen <= Pyridoxal 5'-phosphate + Hydrogen peroxide